A KEGG ortholog group

## Reactions catalysed
- 3-Hydroxypropanoate + CoA <=> 3-Hydroxypropionyl-CoA + H2O (R03158)
- (S)-3-Hydroxyisobutyryl-CoA + H2O <=> CoA + (S)-3-Hydroxyisobutyrate (R05064)

## Pathways
- Valine, leucine and isoleucine degradation (map00280)
- beta-Alanine metabolism (map00410)
- Propanoate metabolism (map00640)
- Metabolic pathways (map01100)
- Carbon metabolism (map01200)

## Modules
- Malonate semialdehyde pathway, propanoyl-CoA => acetyl-CoA (M00013)

## Diseases
- Methacrylic aciduria (H01349)

## Functional classification
- Enzymes > 3. Hydrolases > 3.1  Acting on ester bonds > 3.1.2  Thioester hydrolases > 3.1.2.4  this ortholog

This ortholog is 3-hydroxyisobutyryl-CoA hydrolase.
KEGG ortholog K05605
Symbol: HIBCH
EC: 3.1.2.4

## Genes in model organisms
- Homo sapiens (human): HIBCH
- Mus musculus (house mouse): Hibch
- Drosophila melanogaster (fruit fly): Hibch
- Caenorhabditis elegans (nematode): hach-1
- Saccharomyces cerevisiae (budding yeast): EHD3
- Arabidopsis thaliana (thale cress): AT1G06550, AT2G30650, AT2G30660, AT3G24360, AT3G60510, AT4G13360, AT4G31810, CHY1
- Rattus norvegicus (rat): Hibch
- Danio rerio (zebrafish): hibch
- Schizosaccharomyces pombe (fission yeast): snr1
- Oryza sativa japonica (Japanese rice): 4324637, 4341424, 4349332, 4349468, 4351929

## Cross-references
- GO: 0003860

## References
- Hawes JW et al. Primary structure and tissue-specific expression of human beta-hydroxyisobutyryl-coenzyme A hydrolase. J Biol Chem 271:26430-4 (1996) PMID:8824301
